Verapamil
Callinectes ornatus, Comparative Toxicogenomics Database, MeSH D014700

Effects on cell and tissue processes:
- Verapamil inhibits the reaction [lead nitrate results in increased cellular response to osmotic stress], in Gills, Cells, Cultured (PMID 22115908)
- [Verapamil inhibits the reaction [lead nitrate results in increased cellular response to osmotic stress]] which results in increased negative regulation of cell volume, in Gills, Cells, Cultured (PMID 22115908)
- lead nitrate inhibits the reaction [Verapamil results in increased positive regulation of cell volume], in Gills, Cells, Cultured (PMID 22115908)
- Verapamil results in increased positive regulation of cell volume, in Gills, Cells, Cultured (PMID 22115908)
